A glycan

## Properties
- Mass: 869.8
- Composition: (Gal)3 (Glc)1 (GlcNAc)1

The glycan described above: (Gal)3 (Glc)1 (GlcNAc)1
KEGG glycan G06762

## Cross-references
- CCSD
- GlyTouCan: G27780SA
- JCGGDB: JCGG-STR012695
